# Mutation-inactivated SMAD2 to TGF-beta signaling pathway
KEGG network element N00065, Homo sapiens
Type: Variant

Definition:
(TGFBR2+TGFBR1) // (SMAD2*,SMAD3)

Steps:
1. (TGFBR2+TGFBR1) has lost its interaction with (SMAD2*,SMAD3).

Variants:
* 4087v1 (SMAD2*)  SMAD2 mutation

Genes:
* TGFBR2; transforming growth factor beta receptor 2 (GeneID 7048)
* TGFBR1; transforming growth factor beta receptor 1 (GeneID 7046)
* SMAD2; SMAD family member 2 (GeneID 4087)
* SMAD3; SMAD family member 3 (GeneID 4088)

Network maps:
* Colorectal cancer (nt06260)
* TGFB signaling (cancer) (nt06218)

Pathways:
* Colorectal cancer (hsa05210)

Diseases:
* Colorectal cancer (H00020)

References:
* Roman C et al. TGF-beta and colorectal carcinogenesis.
* Li F et al. TGF-beta signaling in colon cancer cells. World J Surg 29:306-11 (2005) doi:10.1007/s00268-004-7813-6
* Blobe GC et al. Role of transforming growth factor beta in human disease. N Engl J Med 342:1350-8 (2000) doi:10.1056/NEJM200005043421807
